# PA28gamma complex

Organism: Homo sapiens
Source: CORUM
Purification: molecular sieving; ion exchange chromatography
Reference: PMID 9325261

According to gel filtration chromatography experiments, the protein complex probably consists of seven identical subunits.

Subunits (1):
- PSME3 (proteasome activator subunit 3): Proteasome activator complex subunit 3; 7 copies

Functions: protein binding; peptidase activator activity; proteasome-mediated ubiquitin-dependent protein catabolic process
